CMC1 (SGD:S000001620)
GO-CAM causal activity model. Organism: Saccharomyces cerevisiae S288C.

Annotated activities:
- CMC1 has copper ion binding [direct assay: PMID 18443040]
- CMC1 acts in mitochondrial respiratory chain complex IV assembly [mutant phenotype: PMID 23198688]
Other statements:
- CMC1 (located in mitochondrial intermembrane space) [direct assay: PMID 19703468]
- CMC1 (located in mitochondrion) [high throughput direct assay: PMID 24769239]